From Brown Seaweed to a Sustainable Microbial Feedstock for the Production of Riboflavin
From Brown Seaweed to a Sustainable Microbial Feedstock for the Production of Riboflavin. Fernando Pérez-García, et al. Front Bioeng Biotechnol. 2022;10:863690. PMC9049185, F1

Schematic representation of C. glutamicum cell factory with the metabolic connection between the utilization of brown seaweed-derived carbohydrates and the riboflavin biosynthetic pathway. Pathways: The pentose phosphate pathway (PPP) is depicted with a red-shadowed shape; the purine pathway (PP) is depicted with a green-shadowed shape; and tricarboxylic acid (TCA) cycle is depicted with a purple shadowed shape. Enzymes: Endogenous enzymatic steps are depicted in yellow boxes. G-PTS, glucose-specific PTS coded by ptsG; GCDBP, GTP cyclohydrolase II/3,4-dihydroxy-2-butanone-4-phosphatesynthase coded by ribA; RDR, bifunctional riboflavin-specific deaminase/reductase coded by ribG; RSC, riboflavin synthase beta chain coded by ribH; and RS, riboflavin synthase by ribC. Enzymatic steps implemented in C. glutamicum are depicted in blue boxes. M-PTS, mannitol-specific PTS coded by mtlA or mtlAF; MtlD, mannitol-1-phosphate-5-dehydrogenase coded by mtlD. Pretreatment of laminarin with commercial enzymes containing cellulases, ß-glucosidases, and hemicellulose (CGH) is depicted in grey box. Metabolites: M1P, mannitol 1-phosphate; G6P, glucose 6-phosphase; F6P, fructose 6-phosphate; Ribu5P, ribulose 5-phosphate; and GTP, Guanosine 5-triphosphate.
